ddl to murF operon
Bacillus subtilis 168, SubtiWiki

Genes in order:
1. ddl (BSU_04560): D-alanine-D-alanine ligase
2. murF (BSU_04570): UDP-N-acetylmuramoyl-L-alanyl-D-glutamyl-meso-2,6- diaminopimeloyl-D-alanyl-D-alanine synthetase

Sigma factor: sigM, sigV
